# References for The Mitochondrial Permeability Transition Pore (mPTP) Family (TC 1.A.129)

Albanese, V., G. Pedriali, M. Fabbri, A. Ciancetta, S. Ravagli, C. Roccatello, R. Guerrini, G. Morciano, D. Preti, P. Pinton, and S. Pacifico. (2025). Design and synthesis of 1,4,8-triazaspiro[4.5]decan-2-one derivatives as novel mitochondrial permeability transition pore inhibitors. J Enzyme Inhib Med Chem 40: 2505907.
Bernardi, P. and E. Pavlov. (2022). Mitochondrial Permeability Transition. Cells 11:.
Bonora, M., C. Giorgi, and P. Pinton. (2022). Molecular mechanisms and consequences of mitochondrial permeability transition. Nat Rev Mol. Cell Biol. 23: 266-285.
Dumbali, S.P. and P.L. Wenzel. (2022). Mitochondrial Permeability Transition in Stem Cells, Development, and Disease. Adv Exp Med Biol. [Epub: Ahead of Print]
Griffiths, K.K., A. Wang, E.A. Jonas, and R.J. Levy. (2024). Sulfide quinone oxidoreductase contributes to voltage sensing of the mitochondrial permeability transition pore. FASEB J. 38: e23494.
Kubota-Sakashita, M., H. Kawakami, K. Kikuzato, F. Shirai, T. Nakamura, and T. Kato. (2024). An ex vivo screening using mouse brain mitochondria identified seco-cycline D as an inhibitor of mitochondrial permeability transition pore. Biochem. Biophys. Res. Commun. 691: 149253.
Liu, J., Y. Wei, and P. Shen. (2011). [Effect of membrane permeability transition on hepatocyte apoptosis of the microcystin-LR-induced mice]. Wei Sheng Yan Jiu 40: 53-56.
Morkuniene, R., E. Rekuviene, and D.M. Kopustinskiene. (2022). Rotenone Decreases Ischemia-Induced Injury by Inhibiting Mitochondrial Permeability Transition: A Study in Brain. Methods Mol Biol 2497: 63-72.
Neginskaya, M.A., S.E. Morris, and E.V. Pavlov. (2023). Refractive Index Imaging Reveals That Elimination of the ATP Synthase C Subunit Does Not Prevent the Adenine Nucleotide Translocase-Dependent Mitochondrial Permeability Transition. Cells 12:.
Sautchuk, R., Jr, C. Yu, M. McArthur, C. Massie, P.S. Brookes, G.A. Porter, Jr, H. Awad, and R.A. Eliseev. (2023). Role of the Mitochondrial Permeability Transition in Bone Metabolism and Aging. J Bone Miner Res 38: 522-540.
Wei, K., T. Chen, H. Fang, X. Shen, Z. Tang, and J. Zhao. (2024). Mitochondrial DNA release via the mitochondrial permeability transition pore activates the cGAS-STING pathway, exacerbating inflammation in acute Kawasaki disease. Cell Commun Signal 22: 328.
Xiao, Q., B. Zhong, Y. Hou, M. Wang, B. Guo, L. Lin, Y. Zhou, and X. Chen. (2023). Fighting cancer by triggering non-canonical mitochondrial permeability transition-driven necrosis through reactive oxygen species induction. Free Radic Biol Med 202: 35-45.
Yang, Y., K.Y. Zhang, X.Z. Chen, C.Y. Yang, J. Wang, X.J. Lei, Y.L. Quan, W.X. Chen, H.L. Zhao, L.K. Yang, Y.H. Wang, Y.J. Chen, and H. Feng. (2023). Cyclophilin D-induced mitochondrial impairment confers axonal injury after intracerebral hemorrhage in mice. Neural Regen Res 18: 849-855.
Zhou, S., Q. Yu, L. Zhang, and Z. Jiang. (2023). Cyclophilin D-mediated Mitochondrial Permeability Transition Regulates Mitochondrial Function. Curr Pharm Des 29: 620-629.